# alpha 1,2-mannosyltransferase
KEGG ortholog K05536
Symbol: MNN5
EC: 2.4.1.-

Pathways
Various types of N-glycan biosynthesis (map00513)
Metabolic pathways (map01100)

Functional classification
KEGG Orthology (KO) > Brite Hierarchies > Protein families: metabolism > Glycosyltransferases
Glycosyltransferases > Glycan extension > Yeast mannan chain

Genes in model organisms
Saccharomyces cerevisiae (budding yeast): MNN5

Cross-references
GO: 0000026
CAZy: GT71

References
Rayner JC and Munro S. Identification of the MNN2 and MNN5 mannosyltransferases required for forming and extending the mannose branches of the outer chain mannans of Saccharomyces cerevisiae. J Biol Chem 273:26836-43 (1998) PMID:9756928
